Pathway figure: Crosstalk between intracellular signaling pathways in female reproductive behavior
Paper: Activation of Progestin Receptors in Female Reproductive Behavior: Interactions with Neurotransmitters. Shaila Mani, et al. Front Neuroendocrinol. ;31(2):157-171. PMC2849835, Fig. 4

Caption: Crosstalk between intracellular signaling pathways in female reproductive behavior. The schematic representation of potential signaling pathways operating in the hypothalamus and preoptic areas. (1) Classical genomic mechanism of action by progesterone- and ring-A class of progestins, mediated by nuclear PRs, plays a predominant role. The ligands allosterically bind to their cognate nuclear receptors and activate PRs to promote interactions with coactivator proteins (2) Progesterone effects mediated by second messengers (cAMP, cGMP) and extra-nuclear signaling kinases (PKA, PKC, CaMKII), activates MAPK signal transduction cascade, leading to plausible phosphorylation of nuclear TFs, PRs/PR coactivators, CREB, and/or its associated protein CBP. (3) Progesterone and progestins, act via the Src kinase, to interact with extranuclear PRs and activate MAPK cascade. (4) Progesterone acting via the extra-nuclear PKA/MAPK/DARPP-32 pathway can cause a decrease in phosphatase activity and an increase in phosphorylation of PR and/or its coactivators. (5) Mating stimuli (VCS) and dopamine D1 agonist can stimulate PKA activation. D1 agonist-stimulated PKA-mediated pathway phosphorylates DARPP-32, which inhibits PP1, leading to the activation of CREB/PR/coactivators. VCS-stimulated PKA activation can also interact with MAPK cascade. (6) Neuropeptides, nucleotides, GnRH and PGE2 can act through various receptor- and/or second messengers (cAMP, cGMP, NO) and transmit signals to the nuclear PRs or other TFs. Interactions between the signal transduction pathways may serve as an amplification mechanism to converge on nuclear TFs and/or coactivators to regulate gene transcription and translation to facilitate female reproductive behavior.
